(2E,6Z,9Z,12Z)-octadecatetraenoyl-CoA + H2O = (3R)-hydroxy-(6Z,9Z,12Z)-octadecatrienoyl-CoA
Rhea reaction RHEA:84915

Left side:
- (2E,6Z,9Z,12Z)-octadecatetraenoyl-CoA [(2E,6Z,9Z,12Z)-octadecatetraenoyl-CoA(4−)]: CHEBI:233778; formula C39H58N7O17P3S, charge -4; SMILES CCCCC/C=C\C/C=C\C/C=C\CC/C=C/C(=O)SCCNC(=O)CCNC(=O)[C@H](O)C(C)(C)COP(=O)([O-])OP(=O)([O-])OC[C@H]1O[C@@H](n2cnc3c(N)ncnc32)[C@H](O)[C@@H]1OP(=O)([O-])[O-]
- H2O [water]: CHEBI:15377; formula H2O, charge 0; SMILES O
Right side:
- (3R)-hydroxy-(6Z,9Z,12Z)-octadecatrienoyl-CoA [(3R,6Z,9Z,12Z)-3-hydroxyoctadecatrienoyl-CoA(4−)]: CHEBI:233779; formula C39H60N7O18P3S, charge -4; SMILES CCCCC/C=C\C/C=C\C/C=C\CC[C@@H](O)CC(=O)SCCNC(=O)CCNC(=O)[C@H](O)C(C)(C)COP(=O)([O-])OP(=O)([O-])OC[C@H]1O[C@@H](n2cnc3c(N)ncnc32)[C@H](O)[C@@H]1OP(=O)([O-])[O-]
Reaction SMILES (left to right): CCCCC/C=C\C/C=C\C/C=C\CC/C=C/C(=O)SCCNC(=O)CCNC(=O)[C@H](O)C(C)(C)COP(=O)([O-])OP(=O)([O-])OC[C@H]1O[C@@H](N2C=NC3=C2N=CN=C3N)[C@H](O)[C@@H]1OP(=O)([O-])[O-].[H]O[H]>>CCCCC/C=C\C/C=C\C/C=C\CC[C@@H](O)CC(=O)SCCNC(=O)CCNC(=O)[C@H](O)C(C)(C)COP(=O)([O-])OP(=O)([O-])OC[C@H]1O[C@@H](N2C=NC3=C2N=CN=C3N)[C@H](O)[C@@H]1OP(=O)([O-])[O-]
Status: preliminary, chemically balanced.
Comment: Inferred from experimental evidence in parent RHEA:78931.
Specific form of: a long-chain (3R)-hydroxyacyl-CoA = a long-chain (2E)-enoyl-CoA + H2O (RHEA:78931)

Enzymes curated in Swiss-Prot (3 proteins, 3 organisms):
- Homo sapiens (Human): HSD17B4, Peroxisomal multifunctional enzyme type 2 (P51659; physiological direction left-to-right; curator inference; PMID:15060085)
- Mus musculus (Mouse): Hsd17b4, Peroxisomal multifunctional enzyme type 2 (P51660; physiological direction left-to-right; by similarity)
- Rattus norvegicus (Rat): Hsd17b4, Peroxisomal multifunctional enzyme type 2 (P97852; physiological direction left-to-right; by similarity)

Literature: PMID:35951481
